Schematic illustration of the proposed model depicting miR-182 improves spinal cord injury in mice by modulating apoptosis and the inflammatory response via IKKB/NFKB
MicroRNA-182 improves spinal cord injury in mice by modulating apoptosis and the inflammatory response via IKKβ/NF-κB. Min Fei, et al. Lab Invest. 2021;101(9):1238-1253. PMC8367816, F8

Schematic diagrams showing that miR-182 was downregulated in SCI mice, and induced the expression of its target IKKβ, thus promoting the activation of the NF-κB pathway, resulting in an inflammatory response and apoptosis, leading to secondary damage.

Possible Homo sapiens genes, matched automatically to the figure's text: CORD1, IL18, IKBKB, IL6, IK, NFKBIA, NFKB1, RELA, RELB, REL, NFKB2, CD40, ARHGEF7, ASCC1, H3P40, SYT1, GORASP1, WNK1, TNF
